Reaction: 3,4-dihydroxybenzoate + CO2 = H(+) + 3,4-dihydroxyphthalate
Mass and charge balanced.
Compounds:
- 3,4-dihydroxybenzoate (MNXM1137687; chebi:36241), C7H5O4, charge -1, SMILES O=C([O-])C1=CC(O)=C(O)C=C1
- CO2 (MNXM13; chebi:16526), CO2, charge 0, SMILES O=C=O
- H(+) (MNXM1; mnx:PROTON), H, charge 1, SMILES [H+]
- 3,4-dihydroxyphthalate (MNXM3474; chebi:58137), C8H4O6, charge -2, SMILES O=C([O-])C1=C(C(=O)[O-])C(O)=C(O)C=C1

The same reaction in each source database:
- KEGG: 3,4-Dihydroxyphthalate <=> 3,4-Dihydroxybenzoate + CO2
- MetaCyc: 3,4-dihydroxyphthalate + H+ => protocatechuate + CO2
- Rhea: 3,4-dihydroxyphthalate + H(+) = 3,4-dihydroxybenzoate + CO2
- ModelSEED: H+ + 3,4-Dihydroxyphthalate = CO2 + Protocatechuate

Names: 3,4-dihydroxyphthalate carboxy-lyase (3,4-dihydroxybenzoate-forming); 3,4-Dihydroxyphthalate carboxy-lyase (3,4-dihydroxybenzoate-forming); 3,4-Dihydroxyphthalate carboxy-lyase; 3,4-dihydroxyphthalate carboxy-lyase; 3,4-dihydroxyphthalate decarboxylase; R01634
EC numbers: 4.1.1.69 (3,4-dihydroxyphthalate decarboxylase)
Source identifiers: KEGG R01634, MetaCyc 34-DIHYDROXYPHTHALATE-DECARBOXYLASE-RXN, Rhea 18601, ModelSEED rxn01195
MetaNetX MNXR107101
